MNXR123444: reaction in the MetaNetX namespace

Reaction: Gibberellin A1 (MNXM1364180) + an oxidized flavin (MNXM729100) + H2O (WATER) = Gibberellin A4 (MNXM1364183) + a reduced flavin (MNXM728238) + O2 (MNXM735438)
Not balanced or not checked.
Compounds:
- Gibberellin A1 (MNXM1364180; keggC:C00859), C19H24O6, charge 0, SMILES C=C1C[C@]23C[C@@]1(O)CC[C@H]2[C@@]12CC[C@H](O)[C@](C)(C(=O)O1)[C@H]2[C@@H]3C(=O)O
- an oxidized flavin (MNXM729100; chebi:60531), C12H8N4O2*, charge -1, SMILES [*]N1C2=CC(C)=C(C)C=C2N=C2C(=O)[N-]C(=O)N=C21
- H2O (WATER; mnx:WATER), H2O, charge 0, SMILES [H]O[H]
- Gibberellin A4 (MNXM1364183; keggC:C11864), C19H24O5, charge 0, SMILES C=C1C[C@]23C[C@H]1CC[C@H]2[C@@]12CC[C@H](O)[C@](C)(C(=O)O1)[C@H]2[C@@H]3C(=O)O
- a reduced flavin (MNXM728238; chebi:62787), C12H11N4O2*, charge 0, SMILES [*]N1C2=CC(C)=C(C)C=C2NC2=C1NC(=O)NC2=O
- O2 (MNXM735438; chebi:15379), O2, charge 0, SMILES O=O
EC numbers: 1.14.14

The same reaction in each source database:
- MetaCyc RXN1F-166: gibberellin A4 + dioxygen + a reduced [NADPH-hemoprotein reductase] => gibberellin A1 + H2O + an oxidized [NADPH-hemoprotein reductase]
